# trans-4-hydroxy-L-proline:quinone oxidoreductase
KEGG reaction R03295

## Equation
Hydroxyproline + Quinone <=> L-1-Pyrroline-3-hydroxy-5-carboxylate + Hydroquinone

## Compounds
- Hydroxyproline (C01157, C5H9NO3)
- L-1-Pyrroline-3-hydroxy-5-carboxylate (C04281, C5H7NO3)
- Quinone (C15602)
- Hydroquinone (C15603)

## Substrate-product pairs
- Hydroxyproline / L-1-Pyrroline-3-hydroxy-5-carboxylate (RC00054)

## Pathways
- Arginine and proline metabolism (map00330)
- Metabolic pathways (map01100)

## Enzymes
- hydroxyproline dehydrogenase (EC 1.5.5.3)

## Orthologs
- hydroxyproline dehydrogenase (PRODH2, K11394): human PRODH2

## Cross-references
- RHEA: 52515
